FCER2: pathway-derived functional interactions
Reactome functional interaction network. Organism: Homo sapiens.

- FCER2 is acted on by [expression control] BCL11A, BCL3, CEBPB, CTCF, EGR1, EP300, MEF2A, MEF2C, PAX5, RAD21, SP1, SPI1, STAT3, TCF12, YY1.